FruR regulon
Aggregatibacter aphrophilus NJ8700, RegPrecise 3

Biological process: Fructose utilization
Effector: Fructose-1-phosphate; Fructose-1,6-diphosphate
Regulator family: LacI
Regulator locus tag: NT05HA_0897
Regulog: FruR - Pasteurellales
Regulator type: Transcription factor
Regulation mode: repressor
Size: 3 genes in 1 operons
Method: comparative genomics reconstruction; positions are relative to the first gene's start codon

Regulated operons:
Operon manX-manY-manZ
  Site: GCTGAAACGTTTCAAA at -50 (score 4.8)
  manX (NT05HA_1667): PTS system, mannose-specific IIA component (EC 2.7.1.69) / PTS system, mannose-specific IIB component (EC 2.7.1.69)
  manY (NT05HA_1668): PTS system, mannose-specific IIC component (EC 2.7.1.69)
  manZ (NT05HA_1669): PTS system, mannose-specific IID component (EC 2.7.1.69)
